Integrated model of NDV-3–mediated protective efficacy versus MRSA in murine SSSI
Mechanisms of NDV-3 vaccine efficacy in MRSA skin versus invasive infection. Michael R. Yeaman, et al. Proc Natl Acad Sci U S A. 2014 Dec 23;111(51):E5555-E5563. PMC4280579, F7

Integrated model of NDV-3–mediated protective efficacy versus MRSA in murine SSSI. We hypothesize that the NDV-3 immunogen (rAls3p-N) is recognized through toll-like receptors (TLRs) or like sensors for pathogen-associated molecular patterns (PAMPs) on antigen-presenting cells (APCs; 1). Presentation of processed rAls3 to naïve T cells in the context of a TGF-β1, IL-6, and TNF-α cytokine milieu (2) stimulates immune polarization bias to Th22/Th17 via the signal transduction activator of transcription-3 (STAT3; 3). Supporting the Th17 pathway is the elaboration of CC chemokines and IL-23 that recruit/expand antigen-specific Th17 T cells to sites of infection (4). There, immunogen-stimulated Th22 and Th17 cells elaborate IL-17A and IL-22 (5), which serve to activate two parallel arms of immune effector function—induction of β-defensins and other cutaneous host defense peptides (6) as prompted by IL-22—and CXC chemokine ligand generation (e.g., keratinocyte chemoattractant in mice or its ortholog CXCL8 in humans) from fibroblasts or epithelial cells (7), in turn recruiting/activating neutrophils or other leukocytes to foci of infection (8). Thus, the current findings support the hypothesis that NDV-3 stimulates an antigen-specific and highly coordinated immune response that is protective against SSSI due to MRSA.

Text mining of the figure suggests these Homo sapiens genes: APC, IL16, STAT3, CD4
Text mining of the figure suggests these Mus musculus genes: Apc, Il16, Stat3, Cd4
